# adk

Organism: Escherichia coli K-12 MG1655
Source: RegulonDB 14.5
Location: 497175-497819, forward strand
Promoter sequences: the transcription start is the capital letter

Genes in order:
1. adk (b0474): adenylate kinase

Transcription units:
- adk, from promoter adkp, start -36 from adk, sequence ttcagccccaggtgcctttcttgaggcaatcgcctgttggtggtatcgtttatcgcttttTcaaaaaattcgacacatttt. Weak evidence.
